phosphatidylglycerol degradation

Organism: Saccharomyces cerevisiae S288C
Source: YeastCyc 27.5

Reaction steps:
1. a phosphatidylglycerol + H2O => a 1,2-diacyl-sn-glycerol + sn-glycerol 3-phosphate + H+ (EC 3.1.4; RXN-10807)
   enzyme: phosphatidylglycerol phospholipase C, encoded by PGC1 (YPL206C); evidence: experimental, PMID 18434318, 16172116

Genes (1): PGC1

Identifier: PWY-7366
Pathway class: Fatty Acid and Lipid Degradation
Linked pathways: a phosphatidylglycerol -> cardiolipin biosynthesis
Evidence: experimental
References: PMID 10799718, 18725250, 15538651, 23172229, 9614098, 15611094, 18434318, 16172116, 12821656

Summary:
The pathway of phosphatidylglycerol degradation is an example of an unique regulation mechanism for the biosynthesis of cardiolipin (tetrahexadecanoyl, n-C16:0) (see cardiolipin biosynthesis). Cardiolipin (CL) is the major anionic phospholipid in mitochondria with important functions for growth, energy-related processes and biogenesis (reviewed in [PMID 10799718, 18725250, 23172229]. Phosphatidylglycerol, an intermediate in the biosynthetic route to cardiolipin, is also an essential lipid in chloroplast membranes [PMID 15538651] but occurs in Saccharomyces cerevisiae in only small amounts. Of major interest in yeast is its role of an intermediate in the cardiolipin biosynthesis [PMID 9614098] but it also has been reported to play a role in the in vivo activation of enzymes involved in the generation of bioactive ceramides [PMID 15611094]. 

The regulation of the flux of a phosphatidylglycerol towards cardiolipin (tetrahexadecanoyl, n-C16:0) in yeast appears to be managed through an pathway removing excessive amounts of a phosphatidylglycerol by hydrolytic cleavage of this intermediary lipid. The resulting a 1,2-diacyl-sn-glycerol and sn-glycerol 3-phosphate can be reused in the mitochondria under special conditions. It had been demonstrated that Δpgc1 and the wild type have no different growth phenotypes which prompted the proposition that the pathway serves as fine adjustment for the cardiolipin biosynthesis [PMID 18434318]. The enzymatic activity of the PGC1 product is that of a phosphatidylglycerol phospholipase C [PMID 18434318] and not as a glycerophosphodiester phosphodiesterase involved in the metabolism of glycerophosphocholine and glycerophosphoinositol as previously considered based on homology to enzymes in other organisms [PMID 16172116]. It was shown that the Δpgc1 mutant significantly accumulated phosphatidylglycerol in comparison to the wild type because the "removal pathway" of surplus a phosphatidylglycerol catalyzed by the phosphatidylglycerol phospholipase C (PGC1) was not operating [PMID 18434318]. The absence of inositol amplified the accumulation effect in the Δpgc1 mutant as inositol is a negative regulator of phosphatidylglycerophosphate synthase which in turn increased the flow of a phosphatidylglycerol in the cardiolipin biosynthesis [PMID 12821656].
